Staphylococcus aureus N315 (BioModels MODEL2007150001): Butirosin and neomycin biosynthesis
Organism: Staphylococcus aureus
3 reactions and 3 genes.
The model assigns no subsystems; reactions are grouped by the KEGG pathway of their KEGG reaction, so a group may be only a fragment of its pathway.

1. FMNH2:NAD+ oxidoreductase, EC 1.5.1.36, 1.5.1.39, 1.5.1.41, 1.5.1.42
   Reduced FMN + NAD+ ⇌ FMN + NADH + H+  (cytosol)
   KEGG R05705

2. FMNH2:NADP+ oxidoreductase, EC 1.5.1.38, 1.5.1.39, 1.5.1.-
   Reduced FMN + NADP+ ⇌ FMN + NADPH + H+  (cytosol)
   Genes: SA0328 or SA0367
   KEGG R05706

3. ATP:D-glucose 6-phosphotransferase, EC 2.7.1.1, 2.7.1.2
   ATP + D-Glucose ⇌ ADP + D-Glucose 6-phosphate  (cytosol)
   Genes: SA1377
   KEGG R00299